Reaction: O2 + 2-Hydroxymyristate <-> H2O + CO2 + Tridecanoate (SABIO-RK)

Saccharomyces cerevisiae: 2-hydroxy fatty acid dioxygenase (EC 1.14.18.12), MPO1 (P25338). Source: Yeast Mpo1 Is a Novel Dioxygenase That Catalyzes the α-Oxidation of a 2-Hydroxy Fatty Acid in an Fe2+-Dependent Manner (PMID 30530523).
  - 2-Hydroxymyristate + O2 => Tridecanoate + H2O + CO2; cofactor Fe2+; rate law Michaelis-Menten; recombinant; 37 °C; Km(2-Hydroxymyristate) 1.59e-05 M, concentration(Fe2+) 0.0001 M, concentration(2-Hydroxymyristate) 0 to 8e-06 M, Vmax 7.667e-05 mol s^-1 g^-1